Pathway: N(7)-methylguanine-tRNA biosynthesis
Organism: Leuconostoc citreum (strain KM20)

Class: tRNA modification

Member: tRNA (guanine-N(7)-)-methyltransferase, gene trmB (LCK_01072), UniProt B1MZE7, EC 2.1.1.33
  guanosine(46) in tRNA + S-adenosyl-L-methionine = N(7)-methylguanosine(46) in tRNA + S-adenosyl-L-homocysteine [RHEA:42708]
  Function: Catalyzes the formation of N(7)-methylguanine at position 46 (m7G46) in tRNA.
  Evidence for the pathway: by sequence model
